Relations of Homo sapiens GLO1 in KEGG, through Pathway Commons
The pairs below are inferred automatically from reactions and complexes. Any citations are for those, not for the pair itself.

GLO1 catalyses a step that follows the step catalysed by AOC2; AOC3 [PMID 7684374, 8449929, 10328770, 12878330]; GGT5; GSR [PMID 923580, 947404, 1569062, 4448168, 7684374, 8449929 and 3 more]; GSS [PMID 7646467, 7684374, 8449929, 9705294, 10369661]; GSTA1; GSTA2; GSTA3; GSTA4; GSTA5; GSTK1; GSTM1; GSTM2; GSTM3; GSTM4; GSTM5; GSTO1; GSTO2; GSTP1; GSTT1; GSTT2; GSTZ1; MAOA; MAOB; MGST1.
GLO1 catalyses a step that follows the step catalysed by MGST2; MGST3; TXNDC12.
GLO1 catalyses a step that precedes the step catalysed by GGT5; GPX4; GPX6; GSS; GSTA1; GSTA2; GSTA3; GSTA4; GSTA5; GSTK1; GSTM1; GSTM2; GSTM3; GSTM4; GSTM5; GSTO1; GSTO2; GSTP1; GSTT1; GSTT2; GSTZ1; MGST1; MGST2; MGST3; TXNDC12.